Text mining of the figure suggests these Homo sapiens genes: FASLG, FAS, ADRB2, ANXA1, SRC, BCL2L1, GBP1, BAK1, DNMT1, PELP1, TP53, LBR, MDM2, RAD23A, AHR, HSF1, CEBPA, ESR2, PRKDC, XRCC4, LIG4, TNF, MMP9, IKBKB, HSPH1, HSPB1, NFKB2, JUN, CEBPD, WT1, EP300, TP63, MAX, MYC, TCF7L2, CDK4, CCNE1, SMAD3, ID2, NBN, YY1, POLB

Caption: Analysis of gene expression in CD44+/CD24− MCF-7/ADR cell population by TaqMan Low-Density Array and Ingenuity Pathway analysis. Genes in CD44+/CD24− MCF-7/ADR cells with expression levels that were greater than twofold higher or lower than their expression in CD44+/CD24+ MCF-7/ADR cells (Supplementary Table 7, available online) were analyzed by Ingenuity Pathways software to identify any biological relationships among these genes. A) Highest ranked pathway. B) Second highest ranked pathway. Green shapes = decreased gene expression; red shapes = increased gene expression. Pathways were drawn by use of the Path Designer feature in Ingenuity Pathways Analysis software, version 8.0 (Ingenuity).
Paper: Prolonged Drug Selection of Breast Cancer Cells and Enrichment of Cancer Stem Cell Characteristics. Anna Maria Calcagno, et al. J Natl Cancer Inst. 2010 Nov 3;102(21):1637-1652. PMC2970576, F5
Pathway figure: Analysis of gene expression in CD44+/CD24− MCF-7/ADR cell population by TaqMan Low-Density Array and Ingenuity Pathway analysis
